Relations of Homo sapiens LINC00189 in Comparative Toxicogenomics Database, through Pathway Commons

LINC00189 is affected by Aflatoxin B2 alpha [PMID 30157460]; aflatoxin B1 [PMID 30157460]; benzo[a]pyrene [PMID 27901495]; benzo[e]pyrene [PMID 30157460]; bisphenol A [PMID 31601247]; methapyrilene [PMID 30157460].